SynGO synapse annotation of Hem
GO-CAM causal activity model. Organism: Drosophila melanogaster.
Rationale: Dlg immunofluorescence on larval neuromuscular junction shows abnormality in synaptic boutons upon Kette mutations. Kette is 60% homologous to human NCKAP1 and 48% homologous to NCKAP1L, as assessed by BLAST. Thus it is the likely ortholog of the NCKAP1 proteins.. Experimental description: The wild-type strain was Sevenless
Gene products: Hem

Annotated activities:
1. activity of Hem [confocal microscopy, knockout: PMID 15385157]
   part of: regulation of synapse organization (occurs in neuromuscular junction) [PMID 15385157]